RHEA:31379: pyrrole-2-carboxylate decarboxylase

Enzyme classification: EC 4.1.1.93, pyrrole-2-carboxylate decarboxylase
Equation: pyrrole-2-carboxylate + H2O = 1H-pyrrole + hydrogencarbonate
Left side:
- pyrrole-2-carboxylate: CHEBI:27660; formula C5H4NO2, charge -1; SMILES O=C([O-])c1ccc[nH]1
- H2O [water]: CHEBI:15377; formula H2O, charge 0; SMILES O
Right side:
- 1H-pyrrole: CHEBI:19203; formula C4H5N, charge 0; SMILES c1cc[nH]c1
- hydrogencarbonate: CHEBI:17544; formula CHO3, charge -1; SMILES O=C([O-])O
Reaction SMILES (left to right): O=C([O-])C1=CC=CN1.[H]O[H]>>C1=CNC=C1.O=C([O-])O
Status: approved, chemically balanced.
Cross-references: MetaCyc RXN-12342; KEGG R09795

Enzymes curated in Swiss-Prot (1 proteins, 1 organisms):
- Pseudomonas aeruginosa (strain ATCC 15692 / DSM 22644 / CIP 104116 / JCM 14847 / LMG 12228 / 1C / PRS 101 / PAO1): hudA, Pyrrole-2-carboxylic acid decarboxylase (Q9I6N5; experimental; PMID:33763291)

Literature: PMID:9826198, PMID:9654100
